Asparagine Metabolism in Helicobacter pylori 26695
Subsystem of iIT341, a genome-scale metabolic model of Helicobacter pylori 26695. It holds 2 reactions and 1 gene.

- L-Asparagine + H2O => L-Aspartate + Ammonium in the cytosol. L-asparaginase (EC 3.5.1.38, 3.5.5.4, 3.5.1.1), encoded by HP0723.
- L-Aspartate + ATP + Ammonium => AMP + L-Asparagine + H+ + Diphosphate in the cytosol. Asparagine synthetase (EC 6.3.1.1, 6.3.5.4), encoded by HP0723.